Pathway figure: The antibacterial and osteogenic effects of GM‐CAp granules
Paper: Gentamicin‐Loaded Carbonate Apatite with Dual Antibacterial and Osteogenic Functions for Combating Surgical Site Infections. Linghao Xiao, et al. Adv Healthc Mater. 2025 Oct 26;15(8). PMC12927543, F6
Text mining of the figure suggests these Homo sapiens genes: BMP4, COL1A1, TNF, IL1B, ITGA5

Caption: Schematic illustration of the antibacterial and osteogenic effects of GM‐CAp granules. a) GM‐CAp granules were synthesized by physically precipitating gentamicin sulfate onto the surface of CAp granules with a composition closely resembling that of bone mineral. GM‐CAp granules were applied in a murine model of S. aureus‐infected bone defects. b) GM‐CAp implantation achieves infection control, mitigating excessive neutrophil accumulation at the early stage of SSIs, accompanied by the suppression of pro‐inflammatory signaling pathways, promoting a transition from acute infection to bone remodeling. c) In the absence of effective infection control, acute infection‐related inflammation leads to persistent neutrophil infiltration and a cytokine storm (e.g., IL‐1b, IL‐6, ITGA‐5), contributing to chronic inflammation, bone resorption, and fibrosis
